Nicotinamide riboside kinase 1 (gene NMRK1, UniProt Q9NWW6, HMDBP04086, locus 9q21.13); also called NRK 1, Nicotinic acid riboside kinase 1, NmR-K 1, RNK 1, Ribosylnicotinamide kinase 1, Ribosylnicotinic acid kinase 1

Organism: Homo sapiens
EC: 2.7.1.22, 2.7.1.173
General function: Involved in ATP binding
Specific function: Catalyzes the phosphorylation of nicotinamide riboside (NR) and nicotinic acid riboside (NaR) to form nicotinamide mononucleotide (NMN) and nicotinic acid mononucleotide (NaMN). The enzyme also phosphorylates the antitumor drugs tiazofurin and 3-deazaguanosine.

Reactions:
reaction R02324 (experimental data)
reaction R03347 (experimental data)

Associated metabolites:
NAD; Nicotinamide riboside; Nicotinic acid mononucleotide; Nicotinic acid ribonucleoside; Adenosine triphosphate; ADP; Nicotinamide ribotide; TIAZOFURIN

Pathways:
NAD(+) biosynthesis; Nicotinate and nicotinamide metabolism (map00760); Nicotinate and nicotinamide metabolism (map00760)

Gene Ontology:
Biological process: NAD biosynthetic process; UMP biosynthetic process
Function: binding; catalytic activity; transferase activity; transferase activity, transferring phosphorus-containing groups; nucleoside binding; purine nucleoside binding; adenyl nucleotide binding; adenyl ribonucleotide binding; atp binding; phosphotransferase activity, alcohol group as acceptor
Molecular function: metal ion binding; ATP binding; uridine kinase activity; ribosylnicotinamide kinase activity

References:
PMID 14702039, PMID 15489334, PMID 15164053, PMID 15137942, PMID 8809081, PMID 17914902, PMID 17698003